Vitamin B 12
Rattus norvegicus, Comparative Toxicogenomics Database, MeSH D014805

Vitamin B 12 deficiency results in decreased expression of mRNA:
- Mthfr (PMID 25003120)

Interactions in context:
- [Choline co-treated with Betaine co-treated with Vitamin B 12 co-treated with Folic Acid co-treated with Dietary Fats co-treated with Dietary Sucrose] results in increased expression of ACACA mRNA (PMID 22648174)
- Vitamin B 12 inhibits the reaction [Streptozocin results in decreased expression of BDNF protein] (PMID 38049026)
- Folic Acid inhibits the reaction [Vitamin B 12 promotes the reaction [Dietary Fats results in increased expression of CASP3 mRNA]] (PMID 23935743)
- Vitamin B 12 inhibits the reaction [Streptozocin results in increased cleavage of CASP3 protein] (PMID 38049026)
- Vitamin B 12 promotes the reaction [Dietary Fats results in increased expression of CASP3 mRNA] (PMID 23935743)
- Folic Acid inhibits the reaction [Vitamin B 12 promotes the reaction [Dietary Fats results in increased expression of CASP8 mRNA]] (PMID 23935743)
- Vitamin B 12 promotes the reaction [Dietary Fats results in increased expression of CASP8 mRNA] (PMID 23935743)
- Vitamin B 12 promotes the reaction [Folic Acid inhibits the reaction [Arsenic Trioxide results in decreased activity of CAT protein]] (PMID 16214333)
- [Fatty Acids, Omega-3 co-treated with Folic Acid co-treated with Vitamin B 12 deficiency] results in increased expression of CBS mRNA (PMID 25003120)
- [Fatty Acids, Omega-3 co-treated with Vitamin B 12 deficiency] results in increased expression of CBS mRNA (PMID 25003120)
- [Folic Acid co-treated with Vitamin B 12 deficiency] results in increased expression of CBS mRNA (PMID 25003120)
- [Choline co-treated with Betaine co-treated with Vitamin B 12 co-treated with Folic Acid co-treated with Dietary Fats co-treated with Dietary Sucrose] results in decreased expression of CCL2 mRNA (PMID 22648174)
- Vitamin B 12 inhibits the reaction [Streptozocin results in increased expression of DDIT3 protein] (PMID 38049026)
- Vitamin B 12 inhibits the reaction [Streptozocin results in increased phosphorylation of EIF2AK3 protein] (PMID 38049026)
- [Fatty Acids, Omega-3 co-treated with Vitamin B 12 deficiency] results in decreased expression of FADS1 mRNA (PMID 22133376)
- [Folic Acid co-treated with Vitamin B 12 deficiency] results in decreased expression of FADS1 mRNA (PMID 22133376)
- Folic Acid inhibits the reaction [[Fatty Acids, Omega-3 co-treated with Vitamin B 12 deficiency] results in decreased expression of FADS1 mRNA] (PMID 22133376)
- Folic Acid promotes the reaction [[Vitamin B 12 deficiency co-treated with Fatty Acids, Omega-3] results in decreased activity of FADS1 protein] (PMID 22133376)
- [Vitamin B 12 deficiency co-treated with Fatty Acids, Omega-3] results in decreased activity of FADS1 protein (PMID 22133376)
- Vitamin B 12 deficiency promotes the reaction [Folic Acid results in increased activity of FADS1 protein] (PMID 22133376)
- Folic Acid inhibits the reaction [[Vitamin B 12 deficiency co-treated with Fatty Acids, Omega-3] results in decreased activity of FADS2 protein] (PMID 22133376)
- [Vitamin B 12 deficiency co-treated with Fatty Acids, Omega-3] results in decreased activity of FADS2 protein (PMID 22133376)
- [Vitamin B 12 deficiency co-treated with Folic Acid] results in decreased activity of FADS2 protein (PMID 22133376)
- [Choline co-treated with Betaine co-treated with Vitamin B 12 co-treated with Folic Acid] affects the reaction [[Dietary Fats co-treated with Dietary Sucrose] affects the methylation of FASN promoter] (PMID 22648174)
- [Folic Acid co-treated with Fatty Acids, Omega-3 co-treated with Vitamin B 12 deficiency] results in increased expression of FATP1 mRNA (PMID 22133376)
- Vitamin B 12 inhibits the reaction [Streptozocin results in decreased expression of GDNF protein] (PMID 38049026)
- Vitamin B 12 inhibits the reaction [Streptozocin results in increased expression of GFAP protein] (PMID 38049026)
- Vitamin B 12 inhibits the reaction [Streptozocin results in increased expression of HSPA5 protein] (PMID 38049026)
- [Folic Acid co-treated with Vitamin B 12] inhibits the reaction [Arsenic Trioxide results in increased expression of IL6 protein] (PMID 16214333)
- [Folic Acid co-treated with Vitamin B 12] inhibits the reaction [Rotenone results in decreased expression of KYNU mRNA] (PMID 36553663)
- Vitamin B 12 inhibits the reaction [Streptozocin results in decreased expression of MAP2 protein] (PMID 38049026)
- [Fatty Acids, Omega-3 co-treated with Vitamin B 12 deficiency] results in increased expression of MAT2A mRNA (PMID 25003120)
- Fatty Acids, Omega-3 promotes the reaction [[Folic Acid co-treated with Vitamin B 12 deficiency] results in increased expression of MAT2A mRNA] (PMID 25003120)
- [Folic Acid co-treated with Vitamin B 12 deficiency] results in increased expression of MAT2A mRNA (PMID 25003120)
- Vitamin B 12 inhibits the reaction [Streptozocin results in decreased expression of MBP protein] (PMID 38049026)
- Fatty Acids, Omega-3 inhibits the reaction [Vitamin B 12 deficiency results in decreased expression of MTHFR mRNA] (PMID 25003120)
- [Folic Acid co-treated with Vitamin B 12 deficiency] results in decreased expression of MTHFR mRNA (PMID 25003120)
- [Fatty Acids, Omega-3 co-treated with Vitamin B 12 deficiency] results in decreased expression of MTR mRNA (PMID 25003120)
- Fatty Acids, Omega-3 promotes the reaction [Vitamin B 12 deficiency inhibits the reaction [Fatty Acids, Omega-3 results in increased expression of MTR mRNA]] (PMID 25003120)
- Vitamin B 12 deficiency inhibits the reaction [Fatty Acids, Omega-3 results in increased expression of MTR mRNA] (PMID 25003120)
- Vitamin B 12 inhibits the reaction [Streptozocin results in decreased expression of NGF protein] (PMID 38049026)
- [Fatty Acids, Omega-3 co-treated with Vitamin B 12 deficiency] results in increased expression of PEMT mRNA (PMID 25003120)
- Fatty Acids, Omega-3 inhibits the reaction [[Folic Acid co-treated with Vitamin B 12 deficiency] results in increased expression of PEMT mRNA] (PMID 25003120)
- [Folic Acid co-treated with Vitamin B 12 deficiency] results in increased expression of PEMT mRNA (PMID 25003120)
- [Folic Acid co-treated with Vitamin B 12] inhibits the reaction [Dietary Fats results in decreased expression of PPARG mRNA] (PMID 23935743)
- Vitamin B 12 inhibits the reaction [Dietary Fats results in decreased expression of PPARG mRNA] (PMID 23935743)
- Vitamin B 12 inhibits the reaction [Streptozocin results in decreased expression of SYP protein] (PMID 38049026)
- Vitamin B 12 inhibits the reaction [Streptozocin results in decreased expression of TH protein] (PMID 38049026)
- [Folic Acid co-treated with Vitamin B 12] inhibits the reaction [Arsenic Trioxide results in increased expression of TNF protein] (PMID 16214333)

Effects on cell and tissue processes:
- Vitamin B 12 inhibits the reaction [Streptozocin results in increased apoptotic process], in Cerebral Cortex, Neurons (PMID 38049026)
- bisindolylmaleimide I inhibits the reaction [Vitamin B 12 inhibits the reaction [4-Aminopyridine results in increased calcium-mediated signaling]], in Prefrontal Cortex, Synaptosomes (PMID 19073169)
- Ro 31-8220 inhibits the reaction [Vitamin B 12 inhibits the reaction [4-Aminopyridine results in increased calcium-mediated signaling]], in Prefrontal Cortex, Synaptosomes (PMID 19073169)
- Vitamin B 12 inhibits the reaction [4-Aminopyridine results in increased calcium-mediated signaling], in Prefrontal Cortex, Synaptosomes (PMID 19073169)
- Acetylcysteine inhibits the reaction [[[sodium arsenite results in increased abundance of Arsenic] which affects cobalamin metabolic process] which results in decreased abundance of Vitamin B 12], in Serum (PMID 32402895)
- Curcumin inhibits the reaction [[sodium arsenite affects cobalamin metabolic process] which results in decreased abundance of Vitamin B 12], in Serum (PMID 31199764)
- [sodium arsenite affects cobalamin metabolic process] which results in decreased abundance of Vitamin B 12, in Serum (PMID 31199764)
- [[sodium arsenite results in increased abundance of Arsenic] which affects cobalamin metabolic process] which results in decreased abundance of Vitamin B 12, in Serum (PMID 32402895)
- Succimer inhibits the reaction [[[sodium arsenite results in increased abundance of Arsenic] which affects cobalamin metabolic process] which results in decreased abundance of Vitamin B 12], in Serum (PMID 32402895)
- Fatty Acids, Omega-3 inhibits the reaction [[[Folic Acid co-treated with Vitamin B 12 deficiency] affects fatty acid metabolic process] which results in decreased abundance of Docosahexaenoic Acids], in Liver (PMID 22133376)
- Fatty Acids, Omega-3 inhibits the reaction [[[Folic Acid co-treated with Vitamin B 12 deficiency] affects fatty acid metabolic process] which results in increased abundance of Linoleic Acid], in Liver (PMID 22133376)
- Fatty Acids, Omega-3 inhibits the reaction [[Vitamin B 12 deficiency affects fatty acid metabolic process] which results in decreased abundance of Docosahexaenoic Acids], in Liver (PMID 22133376)
- Fatty Acids, Omega-3 inhibits the reaction [[Vitamin B 12 deficiency affects fatty acid metabolic process] which results in increased abundance of Linoleic Acid], in Liver (PMID 22133376)
- [Folic Acid co-treated with Vitamin B 12 deficiency] affects fatty acid metabolic process, in Liver (PMID 22133376)
- [[Folic Acid co-treated with Vitamin B 12 deficiency] affects fatty acid metabolic process] which results in decreased abundance of Docosahexaenoic Acids, in Liver (PMID 22133376)
- [[Folic Acid co-treated with Vitamin B 12 deficiency] affects fatty acid metabolic process] which results in increased abundance of Linoleic Acid, in Liver (PMID 22133376)
- Folic Acid inhibits the reaction [[[Vitamin B 12 deficiency co-treated with Fatty Acids, Omega-3] affects fatty acid metabolic process] which results in decreased abundance of alpha-Linolenic Acid], in Liver (PMID 22133376)
- Vitamin B 12 deficiency affects fatty acid metabolic process, in Liver (PMID 22133376)
- [Vitamin B 12 deficiency affects fatty acid metabolic process] which results in decreased abundance of Docosahexaenoic Acids, in Liver (PMID 22133376)
- [Vitamin B 12 deficiency affects fatty acid metabolic process] which results in increased abundance of Linoleic Acid, in Liver (PMID 22133376)
- [Vitamin B 12 deficiency co-treated with Fatty Acids, Omega-3] affects fatty acid metabolic process, in Liver (PMID 22133376)
- [[Vitamin B 12 deficiency co-treated with Fatty Acids, Omega-3] affects fatty acid metabolic process] which results in decreased abundance of alpha-Linolenic Acid, in Liver (PMID 22133376)
- [Fatty Acids, Omega-3 co-treated with Vitamin B 12 deficiency] inhibits the reaction [[Folic Acid affects glutathione metabolic process] which results in increased abundance of Glutathione], in Placenta (PMID 25003120)
- Vitamin B 12 deficiency inhibits the reaction [[Folic Acid affects glutathione metabolic process] which results in increased abundance of Glutathione], in Placenta (PMID 25003120)
- [Fatty Acids, Omega-3 co-treated with Folic Acid] inhibits the reaction [[Vitamin B 12 deficiency affects glycerophospholipid metabolic process] which results in increased abundance of phosphatidylethanolamine], in Placenta, Membranes (PMID 25003120)
- Fatty Acids, Omega-3 inhibits the reaction [Folic Acid promotes the reaction [[Vitamin B 12 deficiency affects glycerophospholipid metabolic process] which results in increased abundance of Phosphatidylcholines]], in Placenta, Membranes (PMID 25003120)
- Folic Acid promotes the reaction [[Vitamin B 12 deficiency affects glycerophospholipid metabolic process] which results in increased abundance of Phosphatidylcholines], in Placenta, Membranes (PMID 25003120)
- Vitamin B 12 deficiency affects glycerophospholipid metabolic process, in Placenta, Membranes (PMID 25003120)
- [Vitamin B 12 deficiency affects glycerophospholipid metabolic process] which results in increased abundance of Phosphatidylcholines, in Placenta, Membranes (PMID 25003120)
- [Vitamin B 12 deficiency affects glycerophospholipid metabolic process] which results in increased abundance of phosphatidylethanolamine, in Placenta, Membranes (PMID 25003120)
- Fatty Acids, Omega-3 inhibits the reaction [[Folic Acid co-treated with Vitamin B 12 deficiency] affects monounsaturated fatty acid metabolic process], in Liver (PMID 22133376)
- Fatty Acids, Omega-3 inhibits the reaction [Vitamin B 12 deficiency affects monounsaturated fatty acid metabolic process], in Liver (PMID 22133376)
- [Folic Acid co-treated with Vitamin B 12 deficiency] affects monounsaturated fatty acid metabolic process, in Liver (PMID 22133376)
- Vitamin B 12 deficiency affects monounsaturated fatty acid metabolic process, in Liver (PMID 22133376)
- Vitamin B 12 inhibits the reaction [Streptozocin results in increased negative regulation of proteasomal protein catabolic process], in Cerebral Cortex (PMID 38049026)
- [Folic Acid co-treated with Vitamin B 12] inhibits the reaction [Nicotine results in increased positive regulation of apoptotic process], in Islets of Langerhans (PMID 29972271)
- [Folic Acid co-treated with Vitamin B 12] inhibits the reaction [Rotenone results in decreased response to environmental enrichment], in Pars Compacta (PMID 36553663)
- Vitamin B 12 affects spermatogenesis, in Testis (PMID 17300685)
- [Choline co-treated with Betaine co-treated with Vitamin B 12 co-treated with Folic Acid] inhibits the reaction [[Dietary Fats co-treated with Dietary Sucrose] results in increased triglyceride biosynthetic process], in Liver (PMID 22648174)
- [Polysaccharides affects vitamin biosynthetic process] which results in increased abundance of Vitamin B 12, in Serum (PMID 31163222)
- Polysaccharides inhibits the reaction [[sodium arsenite affects vitamin biosynthetic process] which results in decreased abundance of Vitamin B 12], in Serum (PMID 31163222)
- [sodium arsenite affects vitamin biosynthetic process] which results in decreased abundance of Vitamin B 12, in Serum (PMID 31163222)
- Succimer inhibits the reaction [[sodium arsenite affects vitamin biosynthetic process] which results in decreased abundance of Vitamin B 12], in Serum (PMID 31163222)
